MNXR114699: GTP:valienol-1-phosphate guanylyltransferase

Reaction: GDP-valienol (MNXM1100831) + diphosphate (MNXM11) = GTP (MNXM1103553) + valienol 1-phosphate (MNXM162719) + H(+) (MNXM1)
Mass and charge balanced.
Compounds:
- GDP-valienol (MNXM1100831; chebi:91253), C17H23N5O15P2, charge -2, SMILES NC1=NC2=C(N=CN2[C@@H]2O[C@H](COP(=O)([O-])OP(=O)([O-])O[C@H]3C=C(CO)[C@@H](O)[C@H](O)[C@H]3O)[C@@H](O)[C@H]2O)C(=O)N1
- diphosphate (MNXM11; chebi:33019), HO7P2, charge -3, SMILES [H]OP(=O)([O-])OP(=O)([O-])[O-]
- GTP (MNXM1103553; chebi:37565), C10H12N5O14P3, charge -4, SMILES NC1=NC2=C(N=CN2[C@@H]2O[C@H](COP(=O)([O-])OP(=O)([O-])OP(=O)([O-])[O-])[C@@H](O)[C@H]2O)C(=O)N1
- valienol 1-phosphate (MNXM162719; chebi:91252), C7H11O8P, charge -2, SMILES O=P([O-])([O-])O[C@H]1C=C(CO)[C@@H](O)[C@H](O)[C@H]1O
- H(+) (MNXM1; mnx:PROTON), H, charge 1, SMILES [H+]
EC numbers: 2.7.7.91 (valienol-1-phosphate guanylyltransferase)

The same reaction in each source database:
- KEGG R11402 (GTP:valienol-1-phosphate guanylyltransferase): GTP + Valienol 1-phosphate <=> Diphosphate + GDP-valienol
- MetaCyc RXN-17377: GTP + valienol 1-phosphate + H+ => GDP-valienol + diphosphate
- Rhea 26055: valienol 1-phosphate + GTP + H(+) = GDP-valienol + diphosphate
- ModelSEED rxn42978: GTP + (1S,4R,5S,6R)-4,5,6-trihydroxy-3-(hydroxymethyl)cyclohex-2-en-1-yl phosphate = PPi + GDP-valienol
